Complement cascade and complement regulatory proteins (CRP)
Atypical hemolytic uremic syndrome: a syndrome in need of clarity. Bruce E Berger. Clin Kidney J. 2019 Jun;12(3):338-347. PMC6543964, FIGURE 2

Complement cascade and complement regulatory proteins (CRP). CRP modulate the ‘tickover’ process of alternative pathway activation and protect host cells from activated complement proteins generated via all three pathways. Thrombin independently activates C5 in conjunction with C5 convertase. C3b – activated C3; CFB – complement factor B; CFD – complement factor D; C3bBb – C3 convertase; C3bBbC3b – C5 convertase; CRP may inactivate C3b, prevent binding of CFB to C3b, or accelerate decay of C3 convertase and C5 convertase. CRP regulation: I – inactivation C3 to C3i; II – inhibit binding of CFB to C3b; III – accelerate decay of C3 convertase; IV – accelerate decay of C5 convertase. CFH (complement factor H) – regulatory functions I, II, III, IV; CFI (complement factor I) – regulatory function I as cofactor for membrane cofactor protein (MCP) and thrombomodulin (TBMD).

Text mining of the figure suggests these Homo sapiens genes: C3, CFB, CFH, CFD, CFI, THBD, CP
